phomacin D biosynthetic gene cluster (FunBGCs FBGC00262)

Organism: Parastagonospora nodorum SN15
Core enzymes: PKS-NRPS

Genes, in cluster order
- phmB (SNOG_00306; EAT91801.1; 531 aa, -): cytochrome P450 monooxygenase PhmB
- phmR (SNOG_00307; EAT91802.1; 564 aa, -): transcription factor PhmR
- phmA (SNOG_00308; EAT91803.2; 4042 aa, +): polyketide synthase-nonribosomal peptide synthetase PhmA
- phmC (SNOG_00309; EAT91804.2; 583 aa, +): FAD-linked oxidoreductase PhmC
- phmD (SNOG_00310; EAT91805.1; 410 aa, -): Diels-Alderase PhmD
- phmE (SNOG_00311; EAT91806.2; 370 aa, -): trans-acting enoylreductase PhmE
- phmF (SNOG_00312; EAT91807.1; 338 aa, -): short-chain dehydrogenase/reductase PhmF
- phmG (SNOG_00313; EAT91808.1; 442 aa, -): hydrolase PhmG
- phmH (SNOG_00314; EAT91809.2; 575 aa, -): major facilitator superfamily transporter PhmH

References: PMID 31815421, doi:10.1021/acschembio.9b00791